Left side:
- L-aspartate 4-semialdehyde [L-aspartic acid 4-semialdehyde zwitterion]: CHEBI:537519; formula C4H7NO3, charge 0; SMILES [NH3+][C@@H](CC=O)C(=O)[O-]
- NAD(+) [NAD(1−)]: CHEBI:57540; formula C21H26N7O14P2, charge -1; SMILES NC(=O)c1ccc[n+]([C@@H]2O[C@H](COP(=O)([O-])OP(=O)([O-])OC[C@H]3O[C@@H](n4cnc5c(N)ncnc54)[C@H](O)[C@@H]3O)[C@@H](O)[C@H]2O)c1
- H2O [water]: CHEBI:15377; formula H2O, charge 0; SMILES O
Right side:
- L-aspartate [L-aspartate(1−)]: CHEBI:29991; formula C4H6NO4, charge -1; SMILES [NH3+][C@@H](CC(=O)[O-])C(=O)[O-]
- NADH [NADH(2−)]: CHEBI:57945; formula C21H27N7O14P2, charge -2; SMILES NC(=O)C1=CN([C@@H]2O[C@H](COP(=O)([O-])OP(=O)([O-])OC[C@H]3O[C@@H](n4cnc5c(N)ncnc54)[C@H](O)[C@@H]3O)[C@@H](O)[C@H]2O)C=CC1
- 2 x H(+) [hydron]: CHEBI:15378; formula H, charge 1; SMILES [H+]
Reaction SMILES (left to right): [H]C(=O)C[C@H]([NH3+])C(=O)[O-].NC(=O)C1=CC=C[N+]([C@@H]2O[C@H](COP(=O)([O-])OP(=O)([O-])OC[C@H]3O[C@@H](N4C=NC5=C4N=CN=C5N)[C@H](O)[C@@H]3O)[C@@H](O)[C@H]2O)=C1.[H]O[H]>>[NH3+][C@@H](CC(=O)[O-])C(=O)[O-].NC(=O)C1=CN([C@@H]2O[C@H](COP(=O)([O-])OP(=O)([O-])OC[C@H]3O[C@@H](N4C=NC5=C4N=CN=C5N)[C@H](O)[C@@H]3O)[C@@H](O)[C@H]2O)C=CC1.[H+].[H+]
Status: approved, chemically balanced.

Enzymes curated in Swiss-Prot (3 proteins, 2 organisms):
- Halomonas elongata (strain ATCC 33173 / DSM 2581 / NBRC 15536 / NCIMB 2198 / 1H9): doeC, Aspartate-semialdehyde dehydrogenase (Non-phosphorylating) (E1V7V8; physiological direction left-to-right; curator inference; PMID:20849449)
- Pseudomonas alvandae (Pseudomonas canavaninivorans): JFQ02_10015, Aspartate-semialdehyde dehydrogenase 2 (P0DXC6; physiological direction left-to-right; curator inference; PMID:36320885); JFQ02_09245, Aspartate-semialdehyde dehydrogenase 1 (P0DXC7; physiological direction left-to-right; curator inference; PMID:36320885)

Literature: PMID:20849449, PMID:36320885

These participants make up RHEA:45764: L-aspartate 4-semialdehyde + NAD(+) + H2O = L-aspartate + NADH + 2 H(+)
Gene Ontology function: GO:0004029 aldehyde dehydrogenase (NAD+) activity
Cross-references: MetaCyc RXN-18427; KEGG R09805
Specific form of: an aldehyde + NAD(+) + H2O = a carboxylate + NADH + 2 H(+) (RHEA:16185)
